Pathway figure: a) Rhinovirus, as an RNA virus (RV), post-transcriptionally modulates the host cell metabolism
Paper: Can a metabolism-targeted therapeutic intervention successfully subjugate SARS-COV-2? A scientific rational. Kamran Mansouri, et al. Biomed Pharmacother. 2020 Nov;131:110694-110694. PMC7451059, F1

Caption: a) Rhinovirus, as an RNA virus (RV), post-transcriptionally modulates the host cell metabolism. Infection with this virus induces anabolic reprogramming of the host cell metabolism by 1) Inducing PI3K-mediated trafficking of GLUT1-containing vesicles to the host cell membrane thereby increasing glucose uptake. Also, overexpression of GLUT1 has been found to result in increased PPP intermediates 2) Upregulating both glycolysis and glycogenolysis which provides TCA cycle intermediates required for anabolic lipogenesis 3) Activating the PPP which results in enhanced levels of nucleotide that support viral replication. RV: rhinovirus; PI3K: phosphatidylinositol 3-kinase; GLUT: glucose transporter; TCA: tricarboxylic acid cycle. b) Schematic overview representing metabolic targets of some DNA viruses. Various DNA viruses activate particular anabolic metabolic programs following infecting the host cells, to finally support viral replication and virion maturation. Dashed arrows show a virus induced activation of the respective metabolic pathway or a transcription factor activation. TCA: tricarboxylic acid cycle; α-KG: α-ketoglutarate; SREBP: sterol regulatory element-binding protein; ChREBP: carbohydrate-response element-binding protein; GLUT: glucose transporter; HCMV: human cytomegalovirus; HSV-1: herpes simplex virus-1; KSHV: Kaposi's sarcoma-associated herpesvirus; VACV: vaccinia virus.
